Curated chemical-gene interactions, Comparative Toxicogenomics Database
Organism: organism not stated

Interactions in context:
- the compound binds to and results in increased activity of HTR1A protein (PMID 12595749)

Compound: befiradol (MeSH C473959)
